One subsystem of OptFlux repository model iCyp752, a genome-scale metabolic model of an organism that the file does not name: 12 reactions and 36 genes.
The model file names no subsystems; reactions are grouped by the subsystem or pathway that their identifiers have in BiGG, VMH, KEGG or MetaCyc, so a group may be only a fragment of its pathway.

- NADH [cytosol] + NADP [cytosol] + 2 H+ [periplasm] -> NAD [cytosol] + 2 H+ [cytosol] + NADPH [cytosol]. NAD(P) transhydrogenase (EC 1.6.1.1), encoded by PCC8801_2896 and PCC8801_2894.
- NADH [cytosol] + H+ [cytosol] + Plastoquinone A [thylakoid Lumen] -> NAD [cytosol] + Plastoquinol-9 [thylakoid Lumen]. NADH dehydrogenase 2 (plastoquinone-8) (tilacoide) (EC 1.6.99.3), encoded by PCC8801_3485 or PCC8801_0031 or PCC8801_0681.
- Succinate [cytosol] + Plastoquinone A [thylakoid Lumen] -> Fumarate [cytosol] + Plastoquinol-9 [thylakoid Lumen]. succinate dehydrogenase (tilacoild) (EC 1.3.99.1), encoded by (PCC8801_1856) and (PCC8801_0395).
- 4 H+ [cytosol] + NADPH [cytosol] + Plastoquinone A [thylakoid Lumen] -> NADP [cytosol] + 3 H+ [thylakoid Lumen] + Plastoquinol-9 [thylakoid Lumen]. NAD(P)H dehydrogenase (plastoquinone-8 & 3 protons) (tilacoide) (EC 1.6.5.2), encoded by (PCC8801_1041 and PCC8801_1040 and PCC8801_2036 and PCC8801_0099 and PCC8801_0098 and PCC8801_0097 and PCC8801_1010 and PCC8801_1011 and PCC8801_1012 and PCC8801_1013 and PCC8801_4024 and PCC8801_3836 and PCC8801_3541) or (PCC8801_1041 and PCC8801_1040 and PCC8801_2036 and PCC8801_0099 and PCC8801_0098 and PCC8801_0097 and PCC8801_1010 and PCC8801_1011 and PCC8801_1012 and PCC8801_1013 and PCC8801_4247 and PCC8801_3836 and PCC8801_3541) or (PCC8801_1041 and PCC8801_1040 and PCC8801_2036 and PCC8801_0099 and PCC8801_0098 and PCC8801_0097 and PCC8801_1010 and PCC8801_1011 and PCC8801_1012 and PCC8801_1013 and PCC8801_1595 and PCC8801_3836 and PCC8801_3541) or (PCC8801_1041 and PCC8801_1040 and PCC8801_2036 and PCC8801_0099 and PCC8801_0098 and PCC8801_0097 and PCC8801_1010 and PCC8801_1011 and PCC8801_1012 and PCC8801_1013 and PCC8801_4024 and PCC8801_4388 and PCC8801_3541) or (PCC8801_1041 and PCC8801_1040 and PCC8801_2036 and PCC8801_0099 and PCC8801_0098 and PCC8801_0097 and PCC8801_1010 and PCC8801_1011 and PCC8801_1012 and PCC8801_1013 and PCC8801_4247 and PCC8801_4388 and PCC8801_3541) or (PCC8801_1041 and PCC8801_1040 and PCC8801_2036 and PCC8801_0099 and PCC8801_0098 and PCC8801_0097 and PCC8801_1010 and PCC8801_1011 and PCC8801_1012 and PCC8801_1013 and PCC8801_1595 and PCC8801_4388 and PCC8801_3541) or (PCC8801_1041 and PCC8801_1040 and PCC8801_2036 and PCC8801_0099 and PCC8801_0098 and PCC8801_0097 and PCC8801_1010 and PCC8801_1011 and PCC8801_1012 and PCC8801_1013 and PCC8801_4024 and PCC8801_4249 and PCC8801_3541) or (PCC8801_1041 and PCC8801_1040 and PCC8801_2036 and PCC8801_0099 and PCC8801_0098 and PCC8801_0097 and PCC8801_1010 and PCC8801_1011 and PCC8801_1012 and PCC8801_1013 and PCC8801_4247 and PCC8801_4249 and PCC8801_3541) or (PCC8801_1041 and PCC8801_1040 and PCC8801_2036 and PCC8801_0099 and PCC8801_0098 and PCC8801_0097 and PCC8801_1010 and PCC8801_1011 and PCC8801_1012 and PCC8801_1013 and PCC8801_1595 and PCC8801_4249 and PCC8801_3541) or (PCC8801_1041 and PCC8801_1040 and PCC8801_2036 and PCC8801_0099 and PCC8801_0098 and PCC8801_0097 and PCC8801_1010 and PCC8801_1011 and PCC8801_1012 and PCC8801_1013 and PCC8801_4024 and PCC8801_1594 and PCC8801_3541) or (PCC8801_1041 and PCC8801_1040 and PCC8801_2036 and PCC8801_0099 and PCC8801_0098 and PCC8801_0097 and PCC8801_1010 and PCC8801_1011 and PCC8801_1012 and PCC8801_1013 and PCC8801_4247 and PCC8801_1594 and PCC8801_3541) or (PCC8801_1041 and PCC8801_1040 and PCC8801_2036 and PCC8801_0099 and PCC8801_0098 and PCC8801_0097 and PCC8801_1010 and PCC8801_1011 and PCC8801_1012 and PCC8801_1013 and PCC8801_1595 and PCC8801_1594 and PCC8801_3541).
- NADH [cytosol] + 4 H+ [cytosol] + Plastoquinone A [thylakoid Lumen] -> NAD [cytosol] + 3 H+ [thylakoid Lumen] + Plastoquinol-9 [thylakoid Lumen]. NAD(P)H dehydrogenase (plastoquinone-8 & 3 protons) (tilacoide) (EC 1.6.5.2), encoded by (PCC8801_1041 and PCC8801_1040 and PCC8801_2036 and PCC8801_0099 and PCC8801_0098 and PCC8801_0097 and PCC8801_1010 and PCC8801_1011 and PCC8801_1012 and PCC8801_1013 and PCC8801_4024 and PCC8801_3836 and PCC8801_3541) or (PCC8801_1041 and PCC8801_1040 and PCC8801_2036 and PCC8801_0099 and PCC8801_0098 and PCC8801_0097 and PCC8801_1010 and PCC8801_1011 and PCC8801_1012 and PCC8801_1013 and PCC8801_4247 and PCC8801_3836 and PCC8801_3541) or (PCC8801_1041 and PCC8801_1040 and PCC8801_2036 and PCC8801_0099 and PCC8801_0098 and PCC8801_0097 and PCC8801_1010 and PCC8801_1011 and PCC8801_1012 and PCC8801_1013 and PCC8801_1595 and PCC8801_3836 and PCC8801_3541) or (PCC8801_1041 and PCC8801_1040 and PCC8801_2036 and PCC8801_0099 and PCC8801_0098 and PCC8801_0097 and PCC8801_1010 and PCC8801_1011 and PCC8801_1012 and PCC8801_1013 and PCC8801_4024 and PCC8801_4388 and PCC8801_3541) or (PCC8801_1041 and PCC8801_1040 and PCC8801_2036 and PCC8801_0099 and PCC8801_0098 and PCC8801_0097 and PCC8801_1010 and PCC8801_1011 and PCC8801_1012 and PCC8801_1013 and PCC8801_4247 and PCC8801_4388 and PCC8801_3541) or (PCC8801_1041 and PCC8801_1040 and PCC8801_2036 and PCC8801_0099 and PCC8801_0098 and PCC8801_0097 and PCC8801_1010 and PCC8801_1011 and PCC8801_1012 and PCC8801_1013 and PCC8801_1595 and PCC8801_4388 and PCC8801_3541) or (PCC8801_1041 and PCC8801_1040 and PCC8801_2036 and PCC8801_0099 and PCC8801_0098 and PCC8801_0097 and PCC8801_1010 and PCC8801_1011 and PCC8801_1012 and PCC8801_1013 and PCC8801_4024 and PCC8801_4249 and PCC8801_3541) or (PCC8801_1041 and PCC8801_1040 and PCC8801_2036 and PCC8801_0099 and PCC8801_0098 and PCC8801_0097 and PCC8801_1010 and PCC8801_1011 and PCC8801_1012 and PCC8801_1013 and PCC8801_4247 and PCC8801_4249 and PCC8801_3541) or (PCC8801_1041 and PCC8801_1040 and PCC8801_2036 and PCC8801_0099 and PCC8801_0098 and PCC8801_0097 and PCC8801_1010 and PCC8801_1011 and PCC8801_1012 and PCC8801_1013 and PCC8801_1595 and PCC8801_4249 and PCC8801_3541) or (PCC8801_1041 and PCC8801_1040 and PCC8801_2036 and PCC8801_0099 and PCC8801_0098 and PCC8801_0097 and PCC8801_1010 and PCC8801_1011 and PCC8801_1012 and PCC8801_1013 and PCC8801_4024 and PCC8801_1594 and PCC8801_3541) or (PCC8801_1041 and PCC8801_1040 and PCC8801_2036 and PCC8801_0099 and PCC8801_0098 and PCC8801_0097 and PCC8801_1010 and PCC8801_1011 and PCC8801_1012 and PCC8801_1013 and PCC8801_4247 and PCC8801_1594 and PCC8801_3541) or (PCC8801_1041 and PCC8801_1040 and PCC8801_2036 and PCC8801_0099 and PCC8801_0098 and PCC8801_0097 and PCC8801_1010 and PCC8801_1011 and PCC8801_1012 and PCC8801_1013 and PCC8801_1595 and PCC8801_1594 and PCC8801_3541).
- 4 H+ [cytosol] + 2 Ferrocytochrome c6 [periplasm] + 0.5 O2 [periplasm] -> 2 H+ [periplasm] + 2 Ferricytochrome c6 [periplasm] + H2O [periplasm]. cytochrome c oxidase, synechocystis (2 protons) (EC 1.9.3.1), encoded by ((PCC8801_0569 and PCC8801_0568 and PCC8801_0567) and (PCC8801_2013)) or ((PCC8801_0569 and PCC8801_0568 and PCC8801_0567) and (PCC8801_3841)).
- 2 H+ [cytosol] + 2 Ferricytochrome c6 [periplasm] + Plastoquinol-9 [periplasm] -> 4 H+ [periplasm] + 2 Ferrocytochrome c6 [periplasm] + Plastoquinone A [periplasm]. cytochrome b6/f complex periplasm (EC 1.10.9.1), encoded by (PCC8801_3841 and PCC8801_3538 and PCC8801_0755 and PCC8801_3537 and PCC8801_2013 and PCC8801_0422 and PCC8801_3576) or (PCC8801_3841 and PCC8801_3538 and PCC8801_3537 and PCC8801_2013 and PCC8801_0422 and PCC8801_3576) or (PCC8801_3841 and PCC8801_3538 and PCC8801_3537 and PCC8801_3841 and PCC8801_0422 and PCC8801_3576) or (PCC8801_3841 and PCC8801_3538 and PCC8801_3537 and PCC8801_3841 and PCC8801_0422 and PCC8801_3576).
- 4 H+ [cytosol] + NADPH [cytosol] + Plastoquinone A [periplasm] -> NADP [cytosol] + 3 H+ [periplasm] + Plastoquinol-9 [periplasm]. NAD(P)H dehydrogenase (plastoquinone-8 & 3 protons) (periplasm) (EC 1.6.5.2), encoded by (PCC8801_1041 and PCC8801_1040 and PCC8801_2036 and PCC8801_0099 and PCC8801_0098 and PCC8801_0097 and PCC8801_1010 and PCC8801_1011 and PCC8801_1012 and PCC8801_1013 and PCC8801_4024 and PCC8801_3836 and PCC8801_3541) or (PCC8801_1041 and PCC8801_1040 and PCC8801_2036 and PCC8801_0099 and PCC8801_0098 and PCC8801_0097 and PCC8801_1010 and PCC8801_1011 and PCC8801_1012 and PCC8801_1013 and PCC8801_4247 and PCC8801_3836 and PCC8801_3541) or (PCC8801_1041 and PCC8801_1040 and PCC8801_2036 and PCC8801_0099 and PCC8801_0098 and PCC8801_0097 and PCC8801_1010 and PCC8801_1011 and PCC8801_1012 and PCC8801_1013 and PCC8801_1595 and PCC8801_3836 and PCC8801_3541) or (PCC8801_1041 and PCC8801_1040 and PCC8801_2036 and PCC8801_0099 and PCC8801_0098 and PCC8801_0097 and PCC8801_1010 and PCC8801_1011 and PCC8801_1012 and PCC8801_1013 and PCC8801_4024 and PCC8801_4388 and PCC8801_3541) or (PCC8801_1041 and PCC8801_1040 and PCC8801_2036 and PCC8801_0099 and PCC8801_0098 and PCC8801_0097 and PCC8801_1010 and PCC8801_1011 and PCC8801_1012 and PCC8801_1013 and PCC8801_4247 and PCC8801_4388 and PCC8801_3541) or (PCC8801_1041 and PCC8801_1040 and PCC8801_2036 and PCC8801_0099 and PCC8801_0098 and PCC8801_0097 and PCC8801_1010 and PCC8801_1011 and PCC8801_1012 and PCC8801_1013 and PCC8801_1595 and PCC8801_4388 and PCC8801_3541) or (PCC8801_1041 and PCC8801_1040 and PCC8801_2036 and PCC8801_0099 and PCC8801_0098 and PCC8801_0097 and PCC8801_1010 and PCC8801_1011 and PCC8801_1012 and PCC8801_1013 and PCC8801_4024 and PCC8801_4249 and PCC8801_3541) or (PCC8801_1041 and PCC8801_1040 and PCC8801_2036 and PCC8801_0099 and PCC8801_0098 and PCC8801_0097 and PCC8801_1010 and PCC8801_1011 and PCC8801_1012 and PCC8801_1013 and PCC8801_4247 and PCC8801_4249 and PCC8801_3541) or (PCC8801_1041 and PCC8801_1040 and PCC8801_2036 and PCC8801_0099 and PCC8801_0098 and PCC8801_0097 and PCC8801_1010 and PCC8801_1011 and PCC8801_1012 and PCC8801_1013 and PCC8801_1595 and PCC8801_4249 and PCC8801_3541) or (PCC8801_1041 and PCC8801_1040 and PCC8801_2036 and PCC8801_0099 and PCC8801_0098 and PCC8801_0097 and PCC8801_1010 and PCC8801_1011 and PCC8801_1012 and PCC8801_1013 and PCC8801_4024 and PCC8801_1594 and PCC8801_3541) or (PCC8801_1041 and PCC8801_1040 and PCC8801_2036 and PCC8801_0099 and PCC8801_0098 and PCC8801_0097 and PCC8801_1010 and PCC8801_1011 and PCC8801_1012 and PCC8801_1013 and PCC8801_4247 and PCC8801_1594 and PCC8801_3541) or (PCC8801_1041 and PCC8801_1040 and PCC8801_2036 and PCC8801_0099 and PCC8801_0098 and PCC8801_0097 and PCC8801_1010 and PCC8801_1011 and PCC8801_1012 and PCC8801_1013 and PCC8801_1595 and PCC8801_1594 and PCC8801_3541).
- 0.5 O2 + Plastoquinol-9 -> H2O + Plastoquinone A in the periplasm. cytochrome oxidase bd (plastocianine-8: 2 protons) (periplasm), no gene assigned.
- NADH [cytosol] + 4 H+ [cytosol] + Plastoquinone A [periplasm] -> NAD [cytosol] + 3 H+ [periplasm] + Plastoquinol-9 [periplasm]. NAD(P)H dehydrogenase (plastoquinone-8 & 3 protons) (periplasm) (EC 1.6.5.2), encoded by (PCC8801_1041 and PCC8801_1040 and PCC8801_2036 and PCC8801_0099 and PCC8801_0098 and PCC8801_0097 and PCC8801_1010 and PCC8801_1011 and PCC8801_1012 and PCC8801_1013 and PCC8801_4024 and PCC8801_3836 and PCC8801_3541) or (PCC8801_1041 and PCC8801_1040 and PCC8801_2036 and PCC8801_0099 and PCC8801_0098 and PCC8801_0097 and PCC8801_1010 and PCC8801_1011 and PCC8801_1012 and PCC8801_1013 and PCC8801_4247 and PCC8801_3836 and PCC8801_3541) or (PCC8801_1041 and PCC8801_1040 and PCC8801_2036 and PCC8801_0099 and PCC8801_0098 and PCC8801_0097 and PCC8801_1010 and PCC8801_1011 and PCC8801_1012 and PCC8801_1013 and PCC8801_1595 and PCC8801_3836 and PCC8801_3541) or (PCC8801_1041 and PCC8801_1040 and PCC8801_2036 and PCC8801_0099 and PCC8801_0098 and PCC8801_0097 and PCC8801_1010 and PCC8801_1011 and PCC8801_1012 and PCC8801_1013 and PCC8801_4024 and PCC8801_4388 and PCC8801_3541) or (PCC8801_1041 and PCC8801_1040 and PCC8801_2036 and PCC8801_0099 and PCC8801_0098 and PCC8801_0097 and PCC8801_1010 and PCC8801_1011 and PCC8801_1012 and PCC8801_1013 and PCC8801_4247 and PCC8801_4388 and PCC8801_3541) or (PCC8801_1041 and PCC8801_1040 and PCC8801_2036 and PCC8801_0099 and PCC8801_0098 and PCC8801_0097 and PCC8801_1010 and PCC8801_1011 and PCC8801_1012 and PCC8801_1013 and PCC8801_1595 and PCC8801_4388 and PCC8801_3541) or (PCC8801_1041 and PCC8801_1040 and PCC8801_2036 and PCC8801_0099 and PCC8801_0098 and PCC8801_0097 and PCC8801_1010 and PCC8801_1011 and PCC8801_1012 and PCC8801_1013 and PCC8801_4024 and PCC8801_4249 and PCC8801_3541) or (PCC8801_1041 and PCC8801_1040 and PCC8801_2036 and PCC8801_0099 and PCC8801_0098 and PCC8801_0097 and PCC8801_1010 and PCC8801_1011 and PCC8801_1012 and PCC8801_1013 and PCC8801_4247 and PCC8801_4249 and PCC8801_3541) or (PCC8801_1041 and PCC8801_1040 and PCC8801_2036 and PCC8801_0099 and PCC8801_0098 and PCC8801_0097 and PCC8801_1010 and PCC8801_1011 and PCC8801_1012 and PCC8801_1013 and PCC8801_1595 and PCC8801_4249 and PCC8801_3541) or (PCC8801_1041 and PCC8801_1040 and PCC8801_2036 and PCC8801_0099 and PCC8801_0098 and PCC8801_0097 and PCC8801_1010 and PCC8801_1011 and PCC8801_1012 and PCC8801_1013 and PCC8801_4024 and PCC8801_1594 and PCC8801_3541) or (PCC8801_1041 and PCC8801_1040 and PCC8801_2036 and PCC8801_0099 and PCC8801_0098 and PCC8801_0097 and PCC8801_1010 and PCC8801_1011 and PCC8801_1012 and PCC8801_1013 and PCC8801_4247 and PCC8801_1594 and PCC8801_3541) or (PCC8801_1041 and PCC8801_1040 and PCC8801_2036 and PCC8801_0099 and PCC8801_0098 and PCC8801_0097 and PCC8801_1010 and PCC8801_1011 and PCC8801_1012 and PCC8801_1013 and PCC8801_1595 and PCC8801_1594 and PCC8801_3541).
- 2 H+ [cytosol] + 2 Oxidized plastocyanin [periplasm] + Plastoquinol-9 [periplasm] -> 4 H+ [periplasm] + 2 Reduced plastocyanin [periplasm] + Plastoquinone A [periplasm]. cytochrome b6/f complex periplasm (EC 1.10.9.1), encoded by (PCC8801_3841 and PCC8801_3538 and PCC8801_0755 and PCC8801_3537 and PCC8801_2240 and PCC8801_0422 and PCC8801_3576) or (PCC8801_3841 and PCC8801_3538 and PCC8801_3537 and PCC8801_2240 and PCC8801_0422 and PCC8801_3576).
- 4 H+ [cytosol] + 0.5 O2 [periplasm] + 2 Reduced plastocyanin [periplasm] -> 2 H+ [periplasm] + H2O [periplasm] + 2 Oxidized plastocyanin [periplasm]. cytochrome c oxidase, synechocystis (2 protons periplasm) (EC 1.9.3.1), encoded by (PCC8801_0569 and PCC8801_0568 and PCC8801_0567) and (PCC8801_2240).

Genes: PCC8801_2896, PCC8801_2894, PCC8801_0569, PCC8801_0568, PCC8801_0567, PCC8801_2013, PCC8801_3841, PCC8801_2240, PCC8801_3485, PCC8801_0031, PCC8801_0681, PCC8801_1856, PCC8801_0395, PCC8801_1041, PCC8801_1040, PCC8801_2036, PCC8801_0099, PCC8801_0098, PCC8801_0097, PCC8801_1010, PCC8801_1011, PCC8801_1012, PCC8801_1013, PCC8801_4024, PCC8801_3836, PCC8801_3541, PCC8801_4247, PCC8801_1595, PCC8801_4388, PCC8801_4249, PCC8801_1594, PCC8801_3538, PCC8801_0755, PCC8801_3537, PCC8801_0422, PCC8801_3576

Subsystem: Oxidative Phosphorylation